Organism: Pseudomonas aeruginosa PAO1
Location: Unknown
General function: metabolic process, phenazine biosynthetic process
Specific function: isochorismatase activity, catalytic activity

Protein: phenazine biosynthesis protein PhzD (phzD2, PA1902)